MNXR206710: reaction in the MetaNetX namespace

Reaction: (E)-4-hydroxynon-2-enal = 3,4-Epoxynonanal
Mass and charge balanced.
Compounds:
- (E)-4-hydroxynon-2-enal (MNXM1371961; chebi:58968), C9H16O2, charge 0, SMILES CCCCCC(O)/C=C/C=O
- 3,4-Epoxynonanal (MNXM150783; chebi:171773), C9H16O2, charge 0, SMILES CCCCCC1OC1CC=O

The same reaction in each source database:
- VMH RE3413C: 4-hydroxy-2-nonenal => 3,4-epoxynonanal
